Leukocyte adhesion and transmigration
Atlas of Inflammation Resolution. Organism: Homo sapiens.

Steps:
- TGFB1 [secreted] activates TGFBR1 [endothelialcell]
- SMAD2 [endothelialcell] => SMAD2 {phosphorylated} [endothelialcell] (catalysed by TGFBR1 [endothelialcell], RAC1 [endothelialcell]; PMID 21624123)
- SMAD3 [endothelialcell] => SMAD3 {phosphorylated} [endothelialcell] (catalysed by TGFBR1 [endothelialcell]; inhibited by RAC1 [endothelialcell]; PMID 21624123)
- SMAD2 {phosphorylated} [endothelialcell] => SMAD2:SMAD3:SMAD4 [endothelialcell] (PMID 18394990)
- SMAD2:SMAD3:SMAD4 [endothelialcell] => ANGPTL4 [endothelialcell] (transcription; PMID 18394990)
- ANGPTL4 [endothelialcell] may activate positive regulation of vascular permeability [endothelialcell] (PMID 18394990)
- SMAD3 {phosphorylated} [endothelialcell] => SMAD2:SMAD3:SMAD4 [endothelialcell] (PMID 18394990)
- PIP2 [endothelialcell] activates IP3 [endothelialcell] (catalysed by PLCG1 [endothelialcell]; PMID 1411571)
- PIP2 [endothelialcell] activates DAG [endothelialcell] (catalysed by PLCG1 [endothelialcell]; PMID 1411571)
- IP3 [endothelialcell] activates Ca2+ [endothelialcell] (PMID 7511641)
- Ca2+ [endothelialcell] activates PRKCA:Ca:4xPS [endothelialcell] (PMID 3321305)
- Ca2+ [endothelialcell] may activate ACTN [endothelialcell] (PMID 25977921)
- Ca2+ [endothelialcell] activates NADPH oxidase (CYBB, CYBA, NCF1, NOX1, NCF2, NCF4, NOX3) [endothelialcell]
- PXN {empty} [endothelialcell] => Adhesion complex [endothelialcell] (stimulated by PTK2 {phosphorylated} [endothelialcell], Ca2+ [endothelialcell]; PMID 7537852, 9696039)
- PRKCA:Ca:4xPS [endothelialcell] activates actin cytoskeleton reorganization [endothelialcell]
- PRKCA:Ca:4xPS [endothelialcell] activates SRC {phosphorylated} [endothelialcell] (PMID 11925438)
- RHOGAP [endothelialcell] => RHOGAP {phosphorylated} [endothelialcell] (catalysed by SFK [endothelialcell], SRC {phosphorylated} [endothelialcell]; PMID 15093746, 11925438)
- RHOGAP {phosphorylated} [endothelialcell] inhibits RHOA [endothelialcell] (PMID 15093746, 12842009)
- RHOA [endothelialcell] activates ROCK [endothelialcell] (PMID 23029055, 10926873, 17673200)
- PTK2 [endothelialcell] => PTK2 {phosphorylated} [endothelialcell] (catalysed by RHOA [endothelialcell]; PMID 9603980, 17449913)
- MYL6 [endothelialcell] => MYL6 {phosphorylated} [endothelialcell] (catalysed by ROCK [endothelialcell]; PMID 8702756)
- MYL6 {phosphorylated} [endothelialcell] activates ACTN [endothelialcell]
- ACTN [endothelialcell] activates actin cytoskeleton reorganization [endothelialcell]
- ACTN [endothelialcell] activates F-ACTIN [endothelialcell]
- NADPH oxidase (CYBB, CYBA, NCF1, NOX1, NCF2, NCF4, NOX3) [endothelialcell] activates H2O2 [endothelialcell] (PMID 10843714)
- PTPN11 [endothelialcell] => PTPN11 {phosphorylated} [endothelialcell] (catalysed by H2O2 [endothelialcell]; PMID 23582017)
- H2O2 [endothelialcell] => MUC5AC [endothelialcell] (inhibited by PTPN11 {phosphorylated} [endothelialcell]; PMID 23582017)
- H2O2 [endothelialcell] activates MMP [endothelialcell] (PMID 15265790)
- H2O2 [endothelialcell] activates P38MAPK {phosphorylated} [endothelialcell] (PMID 12700137)
- PTPN11 {phosphorylated} [endothelialcell] activates CTNNB1 {phosphorylated} [endothelialcell] (PMID 22956765)
- CTNNB1 {phosphorylated} [endothelialcell] => Adherens junction [endothelialcell] (catalysed by PTPN11 {phosphorylated} [endothelialcell]; PMID 22956765)
- Adherens junction [endothelialcell] activates ACTN [endothelialcell] (PMID 15075197)
- CDH5 [endothelialcell] => Adherens junction [endothelialcell] (inhibited by MMP [endothelialcell]; PMID 21269602, 9614196, 21905018)
- P38MAPK {phosphorylated} [endothelialcell] activates actin cytoskeleton reorganization [endothelialcell]
- P38MAPK {phosphorylated} [endothelialcell] activates positive regulation of vascular permeability [endothelialcell] (PMID 22789541)
- Adhesion complex [endothelialcell] may activate ACTN [endothelialcell]
- DAG [endothelialcell] activates PRKCA [endothelialcell] (PMID 3321305)
- EZR [leukocyte] activates ACTN [leukocyte]
- ACTN [leukocyte] may activate cell motility [leukocyte]
- ANGPTL4 [leukocyte] activates Integrins (ITGA5, ITGB1) [endothelialcell] (PMID 21841165)
- Integrins (ITGA5, ITGB1) [endothelialcell] may activate RAC1 [endothelialcell] (PMID 21841165)
- Integrins (ITGA5, ITGB1) [endothelialcell] activates leukocyte adhesion [endothelialcell]
- RAC1 [endothelialcell] activates NADPH oxidase (CYBB, CYBA, NCF1, NOX1, NCF2, NCF4, NOX3) [endothelialcell] (PMID 14594451)
- RAC1 [endothelialcell] may activate RHOA [endothelialcell] (PMID 15972668)
- RAC1 [endothelialcell] activates PAK [endothelialcell] (PMID 17060906)
- CTNNB1:CTNND1:CDH5:ARRB2 [endothelialcell] => CTNNB1:CTNND1:CDH5:ARRB2 [clathrin-coatedpits] (catalysed by PAK [endothelialcell], SRC {unknown} [endothelialcell]; PMID 17060906)
- ANGPTL4:CDH5 [cytosol] activates ANGPTL4:CDH5 [endothelialcell] (catalysed by PAK [endothelialcell]; PMID 21841165)
- ANGPTL4:CLDN5 [cytosol] activates ANGPTL4:CLDN5 [endothelialcell] (catalysed by PAK [endothelialcell]; PMID 21841165)
- CTNNB1:CTNND1:CDH5:ARRB2 [clathrin-coatedpits] activates positive regulation of vascular permeability [endothelialcell]
- ANGPTL4:CDH5 [endothelialcell] activates positive regulation of vascular permeability [endothelialcell]
- ANGPTL4:CLDN5 [endothelialcell] activates positive regulation of vascular permeability [endothelialcell]
- CCL2 [leukocyte] activates CCR (CCR1, CCR2, CCR7) [endothelialcell] (PMID 26806351, 15927208)
- CCR (CCR1, CCR2, CCR7) [endothelialcell] activates JAK2 [endothelialcell] (PMID 22789541)
- P38MAPK [endothelialcell] => P38MAPK {phosphorylated} [endothelialcell] (catalysed by MAP2K2 [endothelialcell], JAK2 [endothelialcell]; PMID 27181679, 22789541)
- STAT5 {empty} [endothelialcell] => STAT5 {phosphorylated} [endothelialcell] (catalysed by JAK2 [endothelialcell]; PMID 22789541)
- STAT5 {phosphorylated} [endothelialcell] activates positive regulation of vascular permeability [endothelialcell] (PMID 22789541)
- CD44 [leukocyte] activates LGALS3 [endothelialcell] (PMID 19055814)
- CD44 [leukocyte] activates FERM domain containing (EZR, RDX, MSN) [leukocyte]
- CD48 [leukocyte] activates FERM domain containing (EZR, RDX, MSN) [leukocyte] (PMID 25979842, 12370738)
- CD99 [leukocyte] activates CD99 [endothelialcell] (PMID 11812991, 23486730)
- CLDN5 [endothelialcell] activates CDH5 [endothelialcell]
- CTTN [endothelialcell] => CTTN {phosphorylated} [endothelialcell] (catalysed by CD44:SRC [endothelialcell]; PMID 11084024)
- CTTN {phosphorylated} [endothelialcell] activates actin cytoskeleton reorganization [endothelialcell]
- CXCL12 [endothelialcell] activates CXCR4 [leukocyte] (PMID 22220212, 16267013)
- CXCR4 [leukocyte] activates GNAL1 [leukocyte] (PMID 10506573)
- GNAL1 [leukocyte] activates PIK3CA [leukocyte] (PMID 21308712)
- GNAL1 [leukocyte] inhibits cyclic AMP [leukocyte] (PMID 2869405)
- PIK3CA [leukocyte] activates TEC [leukocyte] (PMID 11123316)
- TEC [leukocyte] activates VAV (VAV1, VAV3) [leukocyte] (PMID 11328862, 7651724)
- PLCG1 [leukocyte] => PLCG1 {phosphorylated} [leukocyte] (catalysed by TEC [leukocyte]; PMID 10823839)
- VAV (VAV1, VAV3) [leukocyte] activates RAC1 [leukocyte] (PMID 9438848, 16782872)
- VAV (VAV1, VAV3) [leukocyte] activates RAC2 [leukocyte] (PMID 19858206, 15870290)
- VAV (VAV1, VAV3) [leukocyte] activates CDC42:WAS [leukocyte] (PMID 12376551)
- VAV (VAV1, VAV3) [leukocyte] activates RHOA [leukocyte] (PMID 9822605)
- RAC1 [leukocyte] may activate establishment of cell polarity [leukocyte]
- RAC2 [leukocyte] may activate cell motility [leukocyte]
- CDC42:WAS [leukocyte] may activate establishment of cell polarity [leukocyte]
- RHOA [leukocyte] activates ROCK1 [leukocyte] (PMID 17673200)
- MYL6 [leukocyte] => MYL6 {phosphorylated} [leukocyte] (catalysed by ROCK1 [leukocyte]; PMID 8702756)
- MYL6 {phosphorylated} [leukocyte] may activate actin cytoskeleton reorganization [leukocyte]
- PIP2 [leukocyte] activates IP3 [leukocyte] (catalysed by PLCG1 {phosphorylated} [leukocyte]; PMID 1411571)
- PIP2 [leukocyte] activates DAG [leukocyte] (catalysed by PLCG1 {phosphorylated} [leukocyte]; PMID 1411571)
- IP3 [leukocyte] activates Ca2+ [leukocyte] (PMID 7511641)
- Ca2+ [leukocyte] may activate cell motility [leukocyte]
- DAG [leukocyte] activates RAS oncogene family_|Family [leukocyte] (PMID 9786933, 11043767)
- RAS oncogene family_|Family [leukocyte] activates ITGAL:ITGB2 [leukocyte] (PMID 12171996)
- RAS oncogene family_|Family [leukocyte] activates ITGB4:ITGB1 [leukocyte] (PMID 12171996)
- ITGAL:ITGB2 [leukocyte] activates ICAM1 [endothelialcell] (PMID 15300248)
- ITGAL:ITGB2 [leukocyte] activates PTK2B [leukocyte] (PMID 12626562)
- ICAM1 [endothelialcell] activates PLCG1 [endothelialcell] (PMID 7540845)
- ICAM1 [endothelialcell] activates MAP3K4 [endothelialcell] (PMID 11359848)
- ICAM1 [endothelialcell] activates RHOA [endothelialcell] (PMID 12097408, 9820557)
- ICAM1 [endothelialcell] activates EZR [endothelialcell] (PMID 10366600, 9705328)
- ICAM1 [endothelialcell] activates leukocyte adhesion [endothelialcell]
- MAP3K4 [endothelialcell] activates actin cytoskeleton reorganization [endothelialcell]
- EZR [endothelialcell] activates RAC1 [endothelialcell] (PMID 12802084)
- VAV1 [leukocyte] => VAV1 {phosphorylated} [leukocyte] (catalysed by PTK2B [leukocyte]; PMID 12626562)
- VAV3 [leukocyte] => VAV3 {phosphorylated} [leukocyte] (catalysed by PTK2B [leukocyte]; PMID 12626562)
- ITGB4:ITGB1 [leukocyte] activates VCAM1 [endothelialcell] (PMID 10626664, 7504895)
- VCAM1 [endothelialcell] activates MAP2K2 [endothelialcell] (PMID 11123288)
- VCAM1 [endothelialcell] activates EZR [endothelialcell] (PMID 10366600, 12082081)
- VCAM1 [endothelialcell] activates MSN [endothelialcell] (PMID 10366600, 12082081)
- VCAM1 [endothelialcell] activates PI3KCA [endothelialcell] (PMID 11123288)
- VCAM1 [endothelialcell] activates RAC1 [endothelialcell] (PMID 14594451)
- VCAM1 [endothelialcell] activates Ca2+ [endothelialcell] (PMID 14594451)
- VCAM1 [endothelialcell] activates leukocyte adhesion [endothelialcell]
- PI3KCA [endothelialcell] activates RAC1 [endothelialcell] (PMID 21980400, 15836616)
- cyclic AMP [leukocyte] may activate RAPGEF3 [leukocyte] (PMID 9853756)
- RAPGEF3 [leukocyte] activates RAS oncogene family_|Family [leukocyte] (PMID 9853756, 9856955)
- ITGAL [leukocyte] => ICAM1 [endothelialcell] (inhibited by EDIL3; PMID 19008446)
- ICAM3 [leukocyte] activates FERM domain containing (EZR, RDX, MSN) [leukocyte] (PMID 11784723)
- ITGA4 [leukocyte] activates JAM2 [endothelialcell] (PMID 12070135)
- ITGAL [leukocyte] activates F11R [endothelialcell] (PMID 11812992)
- F11R [endothelialcell] activates F11R:RAPGEF6:AFDN [endothelialcell] (PMID 21429211)
- F11R:RAPGEF6:AFDN [endothelialcell] may activate RAS oncogene family (RAP1A, RAP1B) [endothelialcell] (PMID 21429211)
- RAS oncogene family (RAP1A, RAP1B) [endothelialcell] may activate RHOA [endothelialcell] (PMID 15972668)
- ITGAM [leukocyte] activates JAM3 [endothelialcell] (PMID 22415084)
- ITGB1 [leukocyte] activates JAM2 [endothelialcell] (PMID 12070135)
- ITGB2 [leukocyte] activates F11R [endothelialcell] (PMID 11812992)
- ITGB2 [leukocyte] activates JAM3 [endothelialcell] (PMID 22415084)
- PECAM1 [leukocyte] activates PECAM1 [endothelialcell] (PMID 12610627, 10425179)
- PECAM1 [endothelialcell] activates FER [endothelialcell] (PMID 10462517)
- PECAM1 [endothelialcell] activates CTNNB1 {phosphorylated} [endothelialcell] (PMID 10462517, 10801826)
- FER [endothelialcell] activates PTPN11 {phosphorylated} [endothelialcell] (PMID 10462517)
- RAP1GAP [leukocyte] inhibits RAS oncogene family_|Family [leukocyte] (PMID 15569673, 20124489)
- RAP1GAP [endothelialcell] inhibits RAS oncogene family (RAP1A, RAP1B) [endothelialcell] (PMID 15569673, 20124489)
- RASGRP1 [leukocyte] activates RAS oncogene family_|Family [leukocyte] (PMID 10918068)
- RASSF5 [leukocyte] activates RAS oncogene family_|Family [leukocyte] (PMID 15143186)
- RhoH [leukocyte] inhibits ITGAL:ITGB2 [leukocyte] (PMID 15300248)
- SIPA1 [leukocyte] inhibits RAS oncogene family_|Family [leukocyte] (PMID 10373454)
- SIPA1 [endothelialcell] inhibits RAS oncogene family (RAP1A, RAP1B) [endothelialcell] (PMID 10373454)
- VASP [endothelialcell] activates F-ACTIN [endothelialcell] (PMID 21041447)
- VAV2 [endothelialcell] => VAV2 {phosphorylated} [endothelialcell] (catalysed by SRC {unknown} [endothelialcell]; PMID 17060906)
- VAV2 {phosphorylated} [endothelialcell] activates RAC1 [endothelialcell] (PMID 17060906)
- VCL [endothelialcell] may activate F-ACTIN [endothelialcell] (PMID 7816144)
- VEGF [secreted] activates KDR [endothelialcell] (PMID 17060906)
- KDR [endothelialcell] activates SRC {unknown} [endothelialcell] (PMID 17060906)
- Adenine nucleotide [platelet] may activate ATP [secreted] (PMID 23810565)
- ATP [secreted] activates P2RY2 [endothelialcell] (PMID 23810565)
- P2RY2 [endothelialcell] activates positive regulation of vascular permeability [endothelialcell] (PMID 23810565)
- H2O2 inhibits TIMP [leukocyte] (PMID 15265790)
- TIMP [leukocyte] inhibits MMP [leukocyte] (PMID 15265790)
- ITGAM:ITGB2 [leukocyte] activates THY1 [endothelialcell] (PMID 21264853)
- THY1 [endothelialcell] inhibits SFK [endothelialcell] (PMID 15093746)
- FERM domain containing (EZR, RDX, MSN) [endothelialcell] activates ACTN [endothelialcell] (PMID 9013673)
- CTNNB1:CTNND1:CDH5:ARRB2 [endothelialcell] inhibits positive regulation of vascular permeability [endothelialcell]
- SRC:CD44 [cytosol] activates CD44:SRC [endothelialcell] (PMID 11084024)
- RAS oncogene family:RASSF5 [cytosol] activates RAP1A:RASSF5 [endothelialcell] (PMID 15569673)
- RAP1A:RASSF5 [endothelialcell] activates wound healing [endothelialcell] (PMID 15569673)

Genes: TGFB1, ANGPTL4, CDH5, MAP2K2, PLCG1, CTNNB1, ROCK1, ROCK2, ITGA5, ITGB1, VAV1, VAV3, EZR, RDX, MSN, CCL2, CD44, CD48, CD99, CLDN5, CTTN, CXCL12, EDIL3, FER, ICAM1, ICAM3, ITGA4, ITGAL, ITGAM, ITGB2, JAK2, JAM2, JAM3, MAP3K4, MUC5AC, MYL6, PECAM1, PIK3CA, PTK2, PTK2B, PTPN11, PXN, RAC1, RAC2, RAP1GAP, RAPGEF3, RASGRP1, RASSF5, RHOA, ARHGAP1, RHOH, SIPA1, SMAD2, SMAD3, SRC, TEC, TGFBR1, THY1, TIMP1, VASP, VAV2, VCAM1, VCL, VEGFA, CTNNA1, CTNND1, JUP, RAP1A, RAP1B, SMAD4, PRKCA, ITGB4, WAS, CDC42, ARRB2, AFDN, RAPGEF6, CYBB, CYBA, NCF1, NOX1, NCF2, NCF4, NOX3, CCR1, CCR7, CRK, CSK

Small molecules and drugs: Ca2+, IP3, PIP2, ATP, DAG, Adenine nucleotide, H2O2, cyclic AMP, 4xPS

Outcomes and processes: positive regulation of vascular permeability, wound healing, establishment of cell polarity, cell motility, actin cytoskeleton reorganization, leukocyte adhesion